MNXR199467: reaction in the MetaNetX namespace

Reaction: 2-oxoglutarate + a (3R)-3-{[carboxy(hydroxy)methyl]amino}fatty acid + O2 = 2 CO2 + a (3R)-3-isocyanyl-fatty acid + succinate + 2 H2O
Not balanced or not checked.

The same reaction in each source database:
- MetaCyc RXN-22674: a (3R)-3-{[carboxy(hydroxy)methyl]amino}fatty acid + 2-oxoglutarate + dioxygen + H+ => a (3R)-3-isocyanyl-fatty acid + succinate + 2 CO2 + 2 H2O
